L-serine biosynthesis in Stenotrophomonas maltophilia (strain K279a)

Class: Amino-acid biosynthesis

Sub-pathway: L-serine from 3-phospho-D-glycerate
Step 2 of 3: Phosphoserine aminotransferase, gene serC (Smlt3098), UniProt B2FKF0, EC 2.6.1.52
  O-phospho-L-serine + 2-oxoglutarate = 3-phosphooxypyruvate + L-glutamate [RHEA:14329]
  4-(phosphooxy)-L-threonine + 2-oxoglutarate = (R)-3-hydroxy-2-oxo-4-phosphooxybutanoate + L-glutamate [RHEA:16573]
  Cofactors: pyridoxal 5'-phosphate
  Location: Cytoplasm
  Function: Catalyzes the reversible conversion of 3-phosphohydroxypyruvate to phosphoserine and of 3-hydroxy-2-oxo-4-phosphonooxybutanoate to phosphohydroxythreonine.
  Evidence for the pathway: by sequence model
